Organism: Methylobacterium radiotolerans (strain ATCC 27329 / DSM 1819 / JCM 2831 / NBRC 15690 / NCIMB 10815 / 0-1)

Member: Lipoprotein signal peptidase, gene lspA (Mrad2831_1799), UniProt B1LSB3, EC 3.4.23.36
  Release of signal peptides from bacterial membrane prolipoproteins. Hydrolyzes -Xaa-Yaa-Zaa-|-(S,diacylglyceryl)Cys-, in which Xaa is hydrophobic (preferably Leu), and Yaa (Ala or Ser) and Zaa (Gly or Ala) have small, neutral side chains.
  Location: Cell inner membrane; Multi-pass membrane protein
  Evidence for the pathway: by sequence model

Pathway: lipoprotein biosynthesis (signal peptide cleavage) (protein modification) in Methylobacterium radiotolerans (strain ATCC 27329 / DSM 1819 / JCM 2831 / NBRC 15690 / NCIMB 10815 / 0-1).
